PPP1R26 (Homo sapiens): relations recorded in PhosphoSitePlus

PPP1R26 has its phosphorylation controlled by CDKL5 [PMID 34605059].